Pathway figure: Branched-chain amino acids (BCAAs) as a novel diagnostic and prognostic metabolites of cardiometabolic diseases (CMD)
Paper: On the Road to Accurate Biomarkers for Cardiometabolic Diseases by Integrating Precision and Gender Medicine Approaches. Letizia Scola, et al. Int J Mol Sci. 2019 Dec;20(23):6015. PMC6929083, F3

Caption: Branched-chain amino acids (BCAAs) as a novel diagnostic and prognostic metabolites of cardiometabolic diseases (CMD). The BCAAs are essential amino acids that are not synthesized in our body. Thus, they need to be obtained from food or produced by gut microbiota. At the level of peripheral tissues, mainly in muscle and adipose tissue, in the mitochondria BCAAs are catabolized. The first step is a transamination reaction performed by the mitochondrial isoform of branched-chain amino acid transaminase (BCTm). Then, they are oxidized by the multienzyme mitochondrial branched-chain-ketoacid dehydrogenase complex (BCKDC), that transforms the BCCAs into its relative ketoacids, energy substrates for the synthesis of sugars, proteins, and lipids. An alteration into the catabolic pathway determines an accumulation of BCCAs in the circulation, inducing the activation of the network of phosphoinositide 3-kinase/protein kinase B/mammalian target of rapamycin (PI3K/AKT/mTOR) signal pathways.
